Organisms with evidence: Actinomycetota, Cytophaga hutchinsonii, Gemmata sp. Wa1-1, Homo sapiens, Oryza sativa, Polaribacter filamentus, Saccharomyces cerevisiae, Streptomyces antibioticus, Xanthomonas arboricola, Xanthomonas axonopodis
Source: PlantCyc 17.0

Reaction steps:
1. L-tryptophan + dioxygen => N-formyl-L-kynurenine (EC 1.13.11.11, 1.13.11.52)
   no enzyme is linked to this step in the database
2. N-formyl-L-kynurenine + H2O => L-kynurenine + formate + H+ (EC 3.5.1.9)
   no enzyme is linked to this step in the database
3. L-kynurenine + dioxygen + NADPH + H+ => 3-hydroxy-L-kynurenine + H2O + NADP+ (EC 1.14.13.9)
   no enzyme is linked to this step in the database
4. 3-hydroxy-L-kynurenine + H2O => H+ + 3-hydroxyanthranilate + L-alanine (EC 3.7.1.3)
   no enzyme is linked to this step in the database
5. 3-hydroxyanthranilate + dioxygen => H+ + 2-amino-3-carboxymuconate-6-semialdehyde (EC 1.13.11.6)
   no enzyme is linked to this step in the database
6. 2-amino-3-carboxymuconate-6-semialdehyde => quinolinate + H2O (spontaneous)
7. 5-phospho-α-D-ribose 1-pyrophosphate + quinolinate + 2 H+ => β-nicotinate D-ribonucleotide + pyrophosphate + CO2 (EC 2.4.2.19)
   enzyme: quinolinate phosphoribosyltransferase (decarboxylating) [Chlamydomonas reinhardtii], encoded by Cre02.g141200
   enzyme: quinolinate phosphoribosyltransferase [Arabidopsis thaliana], encoded by AT2G01350; evidence: PMID 16698895, 14977569. Note: The cDNA encoding quinolinate phosphoribosyltransferase (QPT) has been isolated in Arabidopsis thaliana using a genomic approach. The enzyme catalyzes the formation of nicotinate mononucleotide (NaMN) from iminoaspartate. Disruption of QPT causes embryo-lethal phenotypes of Arabidopsis thaliana. The transformation of heterozygous plants with a constitutively expressed wild-type QPT vector complemented the embryo-lethal phenotype of the homozygous allele.
   enzyme: quinolinate phosphoribosyltransferase (decarboxylating) [Nicotiana rustica], encoded by pRQPT1; evidence: PMID 11198422. Note: The cDNA encoding quinolinate phosphoribosyltransferase (QPRtase) has been isolated from seeds of Nicotiana rustica and its molecular function confirmed by functional complementation of QPRTase-deficient (nadC-) E. coli mutants. The enzyme catalyzes the transfer of phosphoribosylpyrophosphate (PRPP) to quinolinate forming the nicotinate mononucleotide under release of CO2 and pyrophosphate. The protein is almost identical to the QPRTase isolated from Nicotianum tabacum differing from each other at only seven amino acid residues.
   enzyme: quinolinate phosphoribosyltransferase (decarboxylating) [Nicotiana tabacum], encoded by pTQPT1; evidence: PMID 11198422. Note: The cDNA encoding quinolinate phosphoribosyltransferase (QPRtase) has been isolated from seeds of Nicotiana tabacum and its molecular function confirmed by functional complementation of QPRTase-deficient (nadC-) E. coli mutants. The enzyme catalyzes the transfer of phosphoribosylpyrophosphate (PRPP) to quinolinate forming the nicotinate mononucleotide under release of CO2 and pyrophosphate. QPRtase is mostly expressed in roots of Nicotiana tabacum and appears to be up-regulated upon wounding.
   enzyme: quinolinate phosphoribosyltransferase (decarboxylating) [Ricinus communis], gene not recorded; activated by Mg2+; inhibited by picolinate; evidence: PMID 4422841. Note: Quinolinate phosphoribosyltransferase (QPRtase) has been purified from cotyledons of etiolated castor bean (Ricinus communis) seedlings. The enzyme catalyzes the transfer of phosphoribosylpyrophosphate (PRPP) to quinolinate forming the nicotinate mononucleotide under release of CO2 and pyrophosphate. Inhibition experiments with substrate analogues underlined the importance of the 2- and 3-carboxyl group on the pyridine ring for substrate binding. Kinetic studies pointed to the existence of a ternary complex formed by the enzyme and the two substrates PRPP and quinolate.
8. β-nicotinate D-ribonucleotide + ATP + H+ => nicotinate adenine dinucleotide + pyrophosphate (EC 2.7.7.18)
   enzyme: nicotinate mononucleotide adenylyltransferase [Chlamydomonas reinhardtii], encoded by Cre14.g626950
   enzyme: nicotinate mononucleotide adenylyltransferase [Nicotiana tabacum], gene not recorded. Note: The enzyme activity of nicotinate mononucleotide adenylyltransferase (NaMN-AT) has been detected in roots and induced callus cultures of Nicotiana tabacum. NaMN-AT activity was slightly, but gradually enhanced after conditions for increased nicotinate production were applied. The enzyme activity was found throughout the plant being at its highest in roots.
   enzyme: nicotinate-nucleotide adenylyltransferase [Arabidopsis thaliana], encoded by AT5G55810
9. ATP + nicotinate adenine dinucleotide + L-glutamine + H2O => H+ + L-glutamate + AMP + pyrophosphate + NAD+ (EC 6.3.5.1)
   enzyme: NAD synthetase (glutamine dependent) [Nicotiana tabacum], gene not recorded. Note: The enzyme activity of NAD synthetase (NAD-S) has been detected in roots and induced callus cultures of Nicotiana tabacum. NAD-S activity was not affected after conditions for increased nicotinate production were applied. The enzyme activity was found throughout the plant.
   enzyme: NAD+ synthase (glutamine-hydrolysing) [Chlamydomonas reinhardtii], encoded by Cre10.g435250

Genes (7): Cre02.g141200, AT2G01350, pRQPT1, pTQPT1, Cre14.g626950, AT5G55810, Cre10.g435250

This is the pathway NAD de novo biosynthesis II (from tryptophan)

Identifier: NADSYN-PWY
Pathway class: NAD Biosynthesis
Sub-pathways: L-tryptophan degradation to 2-amino-3-carboxymuconate semialdehyde; NAD biosynthesis from 2-amino-3-carboxymuconate semialdehyde
Expected taxonomic range: Eukaryota; Bacteria
References: PMID 16698895, 14977569, 12062417, 6997723, 14001084, 5829238, 14700627

Summary:
General Background Nicotinamide adenine dinucleotide (NAD) and its phosphorylated derivative, nicotinamide adenine dinucleotide phosphate (NADP) are two of the most important coenzymes in redox reactions in the cell. Generally, NAD is involved in catabolic reactions, while NADP is involved in anabolic reactions. Because of the positive charge on the nitrogen atom in the nicotinamide ring, the oxidized forms of these compounds are often depicted as NAD+ and NADP+, respectively. Most oxidation reactions in cells are accomplished by the removal of hydrogen atoms. In reactions where NAD or NADP participate, two hydrogen atoms are typically removed from the substrate. During the reduction of NAD+ (or NADP+) the molecule acquires two electrons and one proton, while the second proton is released into the medium. Thus a typical reaction involving NAD is in the form: NAD+ + 2H -> NADH + H+ Additional roles for NAD in the cell have been suggested, including involvement in transcriptional regulation, longevity, and age-associated diseases. In yeast, it has been shown that NAD affects longevity and transcriptional silencing through the regulation of the Sir2p family of NAD-dependent deacetylases [PMID 12648681, 14724176]. NAD is synthesised via two major pathways in both prokaryotic and eukaryotic systems; the de novo pathway, and the salvage pathway. About This Pathway As a general rule, most prokaryotes utilize the aspartate de novo pathway, in which the nicotinate moiety of NAD is synthesized from aspartate (see NAD biosynthesis I (from aspartate)). In eukaryotes, the de novo pathway starts with tryptophan (this pathway). The role of tryptophan as a precursor in eukaryotic NAD biosynthesis was first suggested by nutritional studies in which humans stricken with pellagra, a nicotinamide (niacine) deficiency disease, recovered after the addition of tryptophan or niacin to their diets. Other studies established tryptophan as a precursor of NAD in many animal and plant systems [PMID 6997723]. This pathway is closely related to the catabolic pathway of tryptophan (L-tryptophan degradation I (via anthranilate)), suggesting an evolutionary link between the two. Though rare, the synthesis of NAD from tryptophan in prokaryotes has been observed in several organisms. Wilson and Henderson reported that Xanthomonas arboricola pv. pruni requires niacin for growth and can use tryptophan or 3-hydroxyanthranilic acid as a substitute [PMID 14001084]. Some members of the Actinomycete group were also reported to utilize tryptophan for NAD biosynthesis [PMID 5829238]. Recent studies based on comparative genome analysis have identified the five genes involved in the "eukaryotic" pathway in several bacterial strains, confirming that some bacteria may indeed utilize this pathway rather than the aspartate pathway [PMID 14700627]. In yeast, the de novo pathway consists of six enzymatic steps (catalyzed by the products of the BNA genes) and one non-enzymatic reaction. After the last enzymatic reaction (catalyzed by Bna6p), the de novo pathway converges with the salvage pathway [PMID 12062417]. In plants: In plants current evidence strongly supports the NAD biosynthetic route from L-aspartate (NAD biosynthesis I (from aspartate)). However, the finding of gene homologs encoding enzymes of the early steps in the kynurenine pathway (this pathway) in the genome sequence of rice (Oryza sativa) does not rule out this pathway in monocotyledones and remains to be further investigated [PMID 16698895] [PMID 14977569].
